MNXR167164: reaction in the MetaNetX namespace

Reaction: 2 H(+) + (9Z,12Z)-octadecadienoyl-CoA + 2 NADPH = (9Z,12Z)-octadecadien-1-ol + 2 NADP(+) + CoA
Mass and charge balanced.
Compounds:
- H(+) (MNXM1; mnx:PROTON), H, charge 1, SMILES [H+]
- (9Z,12Z)-octadecadienoyl-CoA (MNXM735506; chebi:57383), C39H62N7O17P3S, charge -4, SMILES CCCCC/C=C\C/C=C\CCCCCCCC(=O)SCCNC(=O)CCNC(=O)[C@H](O)C(C)(C)COP(=O)([O-])OP(=O)([O-])OC[C@H]1O[C@@H](N2C=NC3=C2N=CN=C3N)[C@H](O)[C@@H]1OP(=O)([O-])[O-]
- NADPH (MNXM738702; chebi:57783), C21H26N7O17P3, charge -4, SMILES NC(=O)C1=CN([C@@H]2O[C@H](COP(=O)([O-])OP(=O)([O-])OC[C@H]3O[C@@H](N4C=NC5=C4N=CN=C5N)[C@H](OP(=O)([O-])[O-])[C@@H]3O)[C@@H](O)[C@H]2O)C=CC1
- (9Z,12Z)-octadecadien-1-ol (MNXM25507; chebi:73534), C18H34O, charge 0, SMILES CCCCC/C=C\C/C=C\CCCCCCCCO
- NADP(+) (MNXM5; chebi:58349), C21H25N7O17P3, charge -3, SMILES NC(=O)C1=CC=C[N+]([C@@H]2O[C@H](COP(=O)([O-])OP(=O)([O-])OC[C@H]3O[C@@H](N4C=NC5=C4N=CN=C5N)[C@H](OP(=O)([O-])[O-])[C@@H]3O)[C@@H](O)[C@H]2O)=C1
- CoA (MNXM727276; chebi:57287), C21H32N7O16P3S, charge -4, SMILES CC(C)(COP(=O)([O-])OP(=O)([O-])OC[C@H]1O[C@@H](N2C=NC3=C2N=CN=C3N)[C@H](O)[C@@H]1OP(=O)([O-])[O-])[C@@H](O)C(=O)NCCC(=O)NCCS

The same reaction in each source database:
- Rhea 36363: (9Z,12Z)-octadecadienoyl-CoA + 2 NADPH + 2 H(+) = (9Z,12Z)-octadecadien-1-ol + 2 NADP(+) + CoA
